# Duane retraction syndrome
KEGG disease H00633
Category: Nervous system disease

Duane retraction syndrome (DRS) is a congenital disorder of eye movement that occurs in approximately 1 in 50 patients with strabismus. This condition prevents horizontal eye movement, with absence of outward movement and deficiency of inward movement. Normal ocular motility depends on precise relations between cranial motor neurons and their target, extraocular muscles. In DRS patients, absence of the abducens motor neurons and aberrant innervation of extraocular muscles by third cranial nerve have been reported.

Genes
(DURS2) CHN1 (chimerin 1)
(DURS3) MAFB (MAF bZIP transcription factor B)

Classification
Human diseases in ICD-11 classification > 09 Diseases of the visual system > Strabismus or ocular motility disorders > 9C82  Disorders of extraocular muscles

Cross-references
ICD-11: 9C82.2
MeSH: D004370
OMIM: 604356 617041

References
Yuksel D et al. Review of the major findings about Duane retraction syndrome (DRS) leading to an updated form of classification. Vision Res 50:2334-47 (2010) doi:10.1016/j.visres.2010.08.019
Miyake N et al. Human CHN1 mutations hyperactivate alpha2-chimaerin and cause Duane's retraction syndrome. Science 321:839-43 (2008) PMID:18653847 [CHN1]
Park JG et al. Loss of MAFB Function in Humans and Mice Causes Duane Syndrome, Aberrant Extraocular Muscle Innervation, and Inner-Ear Defects. Am J Hum Genet 98:1220-1227 (2016) PMID:27181683 [MAFB]
